Complex: SLC22A6 homooligomer
Species: Homo sapiens
Database: CORUM
Description: The human organic anion transporter hOAT1 (SLC22A6) contributes to the uptake of a range of small organic anions across the basolateral membrane of the renal proximal tubule and drives their urinary elimination (PMID: 15914676). hOAT1 (human SLC22A6) exists in the plasma membrane of kidney LLC-PK1 cells as a homooligomer, possibly trimer, and higher order of oligomer.
Functions: monoatomic anion transport; organic anion transmembrane transporter activity; sodium-independent organic anion transmembrane transporter activity; organic anion transport
Drugs: The urate (purine) transport via hOAT1was inhibited by probenecid and benzbromarone (PMID: 12472777).
Cell line: kidney LLC-PK1 cells
Purification: coimmunoprecipitation; cross-linking study; chromatography technology
Reference: PMID 16046403

Subunits (1):
- SLC22A6 (solute carrier family 22 member 6): Solute carrier family 22 member 6
